Pathway figure: Proposed IVX-induced OA repression scheme
Paper: Isovitexin Depresses Osteoarthritis Progression via the Nrf2/NF-κB Pathway: An in vitro Study. Xiaofen Hu, et al. J Inflamm Res. 2021;14:1403-1414. PMC8053716, F8
Automatic matches of the figure's words to Homo sapiens gene names (unchecked): IL1B, RELA, SYT1, GORASP1, WNK1, GABPA, NFE2L2, NOS2, ISYNA1, PTGS2, MTCO2P12

Caption: The proposed IVX-induced OA repression scheme. Under the stimulation of IL-1β, the chondrocytic cell undergoes inflammation and ECM degeneration; IVX can suppresses chondrocytic cell inflammation and ECM destruction via the NF-κB signalling pathway in its regulation of OA; Additionally, the IVX mechanism of action involved the Nrf2 activation.
